Curated chemical-gene interactions, Comparative Toxicogenomics Database
Organism: Oncorhynchus mykiss

Interactions in context:
- the compound binds to and results in increased activity of PPARA protein (PMID 16193754)

Compound: pirinixic acid (MeSH C006253)
